Compound: 4-Deoxy-L-threo-hex-4-enopyranuronate
KEGG compound C22712
Also called: 4,5-Unsaturated D-galacturonate; 4,5-Unsaturated D-glucuronate

## Properties
* Formula: C6H8O6
* Exact mass: 176.0321
* Mol weight: 176.12

## Reactions
* 4-Deoxy-L-threo-hex-4-enopyranuronate <=> 5-Dehydro-4-deoxy-D-glucuronate (R13196, EC 4.2.99.25)
* Digalacturonate <=> 4-Deoxy-L-threo-hex-4-enopyranuronate + D-Galacturonate (R13198, EC 4.2.2.6)
* alpha-L-Rhamnosyl-(1->4)-D-glucuronate <=> L-Rhamnose + 4-Deoxy-L-threo-hex-4-enopyranuronate (R13297, EC 4.2.2.28)

## Pathways
* Pentose and glucuronate interconversions (map00040)
* Metabolic pathways (map01100)
* Microbial metabolism in diverse environments (map01120)

## Cross-references
* PubChem: 497620067
* PDB-CCD: AQA[PDBj] GCD[PDBj]
